4,4-difluoro-5,7-dimethyl-4-bora-3a,4a-diaza-s-indacene-3-hexadecanoic acid
Mus musculus, Comparative Toxicogenomics Database, MeSH C543305

Effects on cell and tissue processes:
- [Dexamethasone affects fatty acid transport] which results in increased uptake of 4,4-difluoro-5,7-dimethyl-4-bora-3a,4a-diaza-s-indacene-3-hexadecanoic acid, in Hepatocytes, Cells, Cultured (PMID 35589016)
- Mifepristone inhibits the reaction [[Dexamethasone affects fatty acid transport] which results in increased uptake of 4,4-difluoro-5,7-dimethyl-4-bora-3a,4a-diaza-s-indacene-3-hexadecanoic acid], in Hepatocytes, Cells, Cultured (PMID 35589016)
